A lipid-related gene of Homo sapiens (LIPID MAPS Proteome Database).

EC Number: 1.14.19.1
Summary: This gene encodes an enzyme involved in fatty acid biosynthesis, primarily the synthesis of oleic acid. Transcripts of approximately 3.9 and 5.2 kb, differing only by alternative polyadenlyation signals, have been detected. A gene encoding a similar enzyme is located on chromosome 4 and a pseudogene of this gene is located on chromosome 17. [provided by RefSeq, Feb 2012]
Catalytic Activity: Stearoyl-CoA + 2 ferrocytochrome b5 + O(2) + 2 H(+) = oleoyl-CoA + 2 ferricytochrome b5 + 2 H(2)O.
Cofactor: Name=Fe cation; Xref=ChEBI
Function: Terminal component of the liver microsomal stearyl-CoA desaturase system, that utilizes O(2) and electrons from reduced cytochrome b5 to catalyze the insertion of a double bond into a spectrum of fatty acyl-CoA substrates including palmitoyl-CoA and stearoyl-CoA.
Similarity: Belongs to the fatty acid desaturase family.
Subcellular Location: Endoplasmic reticulum membrane {ECO
KEGG pathways: AMPK signaling pathway
GO function: iron ion binding (IEA); stearoyl-CoA 9-desaturase activity (TAS)
GO process: fatty acid biosynthetic process (IEA)
GO component: endoplasmic reticulum (IDA); integral component of membrane (IEA); membrane (IDA)
Domains: Fatty acid desaturase, type 1; Fatty acid desaturase, type 1, C-terminal; Fatty acid desaturase, type 1, core

Together, these records describe SCD, stearoyl-CoA desaturase (delta-9-desaturase) (Homo sapiens).